# IMPA1 homodimer

Organism: Homo sapiens
Source: CORUM
Cell line: in vitro
Purification: x-ray crystallography
Reference: PMID 1332026

Inositol monophosphatase (IMPA1) plays a key role in the phosphatidylinositol signaling pathway by catalyzing the hydrolysis of inositol monophosphates.

Subunits (1):
- IMPA1 (inositol monophosphatase 1): Inositol monophosphatase 1; 2 copies

Synonyms: Inositol monophosphatase 1 complex
Functions: inositol biosynthetic process; signal transduction
Drugs: Using both a colorimetric and a radiometric assay in rats, it was shown that lithium carbonate increases the activity of the IMPA1 complex (PMID: 12551726).
